Causal activity model. Organism: Saccharomyces cerevisiae S288C.

1. activity of EGD1 [PMID 38177147]
   is causally upstream of or within mitophagy [PMID 38177147]

Gene products: EGD1

Model: EGD1 is required for mitophagy